A human disease entry

[Genes]
  (MSSGM1) TRMT10A (tRNA methyltransferase 10A)
  (MSSGM2) PPP1R15B (protein phosphatase 1 regulatory subunit 15B)

The disease described above: Microcephaly, short stature, and impaired glucose metabolism
KEGG disease H01923
Category: Congenital malformation

Microcephaly, short stature, and impaired glucose metabolism (MSSGM) is a new syndrome of young onset diabetes, short stature and microcephaly with intellectual disability. The causal nonsense mutation in tRNA methyltransferase gene TRMT10A has been identified. TRMT10A is ubiquitously expressed but enriched in brain and pancreatic islets, consistent with the tissues affected in this syndrome. It has also been reported that mutation in the eukaryotic translation initiation factor 2 alpha (eIF2a) phosphatase gene, PPP1R15B, is associated with these symptoms.

[Parent group]
  Microcephaly syndrome

[Classification]
  Human diseases in ICD-11 classification > 20 Developmental anomalies > Multiple developmental anomalies or syndromes > LD2F  Syndromes with multiple structural anomalies, without predominant body system involvement

[Comment]
  Wolcott-Rallison syndrome (H00766) is also characterized by microcephaly, short stature, and early-onset diabetes mellitus.
  See also H00269 Primary microcephaly (MCPH).

[Cross-references]
  ICD-11: LD2F.1Y
  OMIM: 616033 616817

[References]
  Igoillo-Esteve M et al. tRNA methyltransferase homolog gene TRMT10A mutation in young onset diabetes and primary microcephaly in humans. PLoS Genet 9:e1003888 (2013) doi:10.1371/journal.pgen.1003888
  Kernohan KD et al. Homozygous mutation in the eukaryotic translation initiation factor 2alpha phosphatase gene, PPP1R15B, is associated with severe microcephaly, short stature and intellectual disability. Hum Mol Genet 24:6293-300 (2015) doi:10.1093/hmg/ddv337
